EC 4.1.1.118: isophthalyl-CoA decarboxylas (BRENDA)

Junghare, M.; Spiteller, D.; Schink, B. Anaerobic degradation of xenobiotic isophthalate by the fermenting bacterium Syntrophorhabdus aromaticivorans (2019), ISME J., 13, 1252-1268 .
Organisms: Syntrophorhabdus aromaticivorans
Substrates and products: isophthalyl-CoA -> benzoyl-CoA + CO2; no substrates: o-phthalyl-CoA and terephthalyl-CoA
Cofactors: FMN (prenylated FMN)
Inhibitors (-): EDTA
Function: physiological function (in isophthalate-grown cells, isophthalate is activated to isophthalyl-CoA by an ATP-dependent isophthalate:CoA ligase (IPCL, EC 6.2.1.58), and subsequently decarboxylated to benzoyl-CoA by UbiD family isophthalyl-CoA decarboxylase (IPCD) that requires a prenylated flavin mononucleotide cofactor supplied by UbiX to effect decarboxylation)
Names used: IPCD